A compound

Properties:
Formula: C20H22O5
Exact mass: 342.1467
Mol weight: 342.38

Reactions:
Geranyl diphosphate + Flaviolin <=> this compound + Diphosphate (R10969, EC 2.5.1.123)

Classification:
Lipids > PK  Polyketides > PK13 Aromatic polyketides > PK1302 Naphthalenes and naphthoquinones

The compound described above: 3-Linalylflaviolin
KEGG compound C20984

Cross-references:
PubChem: 254741443
